EC 3.1.3.8: 3-phytase (BRENDA) (part 5 of 16)
Reaction: myo-inositol hexakisphosphate + H2O = 1D-myo-inositol 1,2,4,5,6-pentakisphosphate + phosphate

Richardson, A.E.; Hadobas, P.A.; Hayes, J.E. Extracellular secretion of Aspergillus phytase from Arabidopsis roots enables plants to obtain phosphorus from phytate (2001), Plant J., 25, 641-649.
Organisms: Arabidopsis thaliana, Aspergillus niger
Protein: The enzyme may be a 3-phytase (EC 3.1.3.8), or a 4-phytase (synonym 6-phytase, EC 3.1.3.26). The product of the hydrolysis of myo-inositol hexakisphosphate to 1D-myo-inositol 1,2,4,5,6-pentakisphosphate or alternatively 1D-myo-inositol 1,2,3,5,6-pentakisphosphate has not been identified. Growth and phosphorus nutrition of the plants supplied with phytate is improved significantly when the phytase gene from Aspergillus niger is introduced. The Aspergillus phytase is only effective when secreted as an extracellular enzyme by inclusion of the signal peptide sequence from the carrot extensin gene [Arabidopsis thaliana]; The enzyme may be a 3-phytase (EC 3.1.3.8), or a 4-phytase (synonym 6-phytase, EC 3.1.3.26). The product of the hydrolysis of myo-inositol hexakisphosphate to 1D-myo-inositol 1,2,4,5,6-pentakisphosphate or alternatively 1D-myo-inositol 1,2,3,5,6-pentakisphosphate has not been identified. Growth and phosphorus nutrition of the plants supplied with phytate is improved significantly when the phytase gene from Aspergillus niger is introduced.The Aspergillus phytase is only effective when secreted as an extracellular enzyme by inclusion of the signal peptide sequence from the carrot extensin gene [Aspergillus niger]
Source tissue: root [Arabidopsis thaliana]
Cloning: expression in Arabidopsis thliana. The Aspergillus phytase is only effective when secreted as an extracellular enzyme by inclusion of the signal peptide sequence from the carrot extensin gene [Aspergillus niger]
Application: agriculture (a 20fold increase in total root phytase activity in transgenic lines expressing Aspergillus niger phytase results in improved phosphorus nutrition, such that the growth and phosphorus content of the plants is equivalent to control plants supplied with inorganic phosphate. Use of gene technology to improve the ability of plants to utilize accumulated forms of soil organic phosphorus) [Aspergillus niger, Arabidopsis thaliana]; biotechnology (a 20fold increase in total root phytase activity in transgenic lines expressing Aspergillus niger phytase results in improved phosphorus nutrition, such that the growth and phosphorus content of the plants is equivalent to control plants supplied with inorganic phosphate. Use of gene technology to improve the ability of plants to utilize accumulated forms of soil organic phosphorus) [Aspergillus niger]

Hegeman, C.E.; Grabau, E.A. A novel phytase with sequence similarity to purple acid phosphatases is expressed in cotyledons of germinating soybean seedlings (2001), Plant Physiol., 126, 1598-1608.
Organisms: Glycine max
Protein: L. Merr.. The enzyme may be a 3-phytase (EC 3.1.3.8), or a 4-phytase (synonym 6-phytase, EC 3.1.3.26). The product of the hydrolysis of myo-inositol hexakisphosphate to 1D-myo-inositol 1,2,4,5,6-pentakisphosphate or alternatively 1D-myo-inositol 1,2,3,5,6-pentakisphosphate has not been identified.
Substrates and products: 4-nitrophenyl phosphate + H2O -> 4-nitrophenol + phosphate; ATP + H2O -> ADP + phosphate; myo-inositol hexakisphosphate + H2O -> ? + phosphate; polyphosphate + H2O -> ?
Inhibitors (-): ATP (substrate inhibition above 5 mM); no substrate inhibition by 4-nitrophenyl phosphate up to 10 mM; phytate (substrate inhibition above 5 mM); Polyphosphate (substrate inhibition above 5 mM)
KM: 0.061 mM for myo-inositol hexakisphosphate; 1.7 mM for ATP; 3.3 mM for Polyphosphate; 4.3 mM for 4-nitrophenyl phosphate
Specific activity: 32000 OD355/mg
Source tissue: cotyledon (phytase synthesized early in germination persists for several days in the cotyledon)
Post-translational modification: glycoprotein
Subunits: dimer (2 * 70000-72000, SDS-PAGE)
Molecular weight: 130000 Da (gel filtration)
pH optimum: 4.5-5
pH range: 3.8-5.8 (pH 3.8: about 55% of maximal activity, pH 5.8: about 70% of maximal activity)
Temperature optimum: 58 °C
Temperature range: 34-62 °C (34°C: about 55% of maximal activity, 62°C: about 75% of maximal activity)
Thermal stability: 60 °C (10 min, stable up to); 70 °C (10 min, 90% loss of activity); 80 °C (10 min, complete loss of activity)

Tomschy, A.; Tessier, M.; Wyss, M.; Brugger, R.; Broger, C.; Schnoebelen, L.; van Loon, A.P.; Pasamontes, L. Optimization of the catalytic properties of Aspergillus fumigatus phytase based on the three-dimensional structure (2000), Protein Sci., 9, 1304-1311.
Organisms: Aspergillus fumigatus
Protein: The enzyme may be a 3-phytase (EC 3.1.3.8), or a 4-phytase (synonym 6-phytase, EC 3.1.3.26). The product of the hydrolysis of myo-inositol hexakisphosphate to 1D-myo-inositol 1,2,4,5,6-pentakisphosphate or alternatively 1D-myo-inositol 1,2,3,5,6-pentakisphosphate has not been identified.
Substrates and products: 3-phosphoglycerate + H2O -> glycerate + phosphate; 4-nitrophenylphosphate + H2O -> 4-nitrophenol + phosphate; ATP + H2O -> ?; beta-glycerophosphate + H2O -> glycerol + phosphate; fructose 1,6-bisphosphate + H2O -> ?; myo-inositol hexakisphosphate + H2O -> ? + phosphate; phenyl phosphate -> phenol + phosphate; phosphoenolpyruvate + H2O -> pyruvate + phosphate
Variants: Q27A (1.1fold increase in specific activity with phytate at pH 5.0 compared to wild-type enzyme. The pH-activity profile resembles that of wild-type enzyme with slight increases below pH 4.0 and around pH 6.5); Q27G (2.3fold increase in specific activity with phytate at pH 5.0 compared to wild-type enzyme.Increase in specific activity is almost constant over entire pH-range, pH 4-8); Q27I (3.1fold increase in specific activity with phytate at pH 5.0 compared to wild-type enzyme. Remarkable increase in specific activity around pH 6.5, while having no or only a modest effect in the more acidic pH range. The shape of the pH-profile strongly resembles that of Aspergillus terreus - which also has Leu at postion 27); Q27L (3.4fold increase in specific activity with phytate at pH 5.0 compared to wild-type enzyme. Remarkable increase in specific activity around pH 6.5, while having no or only a modest effect in the more acidic pH range. The shape of the pH-profile strongly resembles that of Aspergillus terreus - which also has Leu at postion 27); Q27N (1.7fold increase in specific activity with phytate at pH 5.0 compared to wild-type enzyme. Increase in specific activity is almost constant over entire pH-range, pH 4-8); Q27P (1.7fold decrease in specific activity with phytate at pH 5.0 compared to wild-type enzyme. Mutant enzyme has a pronounced tendency to aggregate and precipitate); Q27S (1.9fold increase in specific activity with phytate at pH 5.0 compared to wild-type enzyme); Q27T (2.8fold increase in specific activity with phytate at pH 5.0 compared to wild-type enzyme. Increase in specific activity over the entire pH-range, pH 4-8); Q27V (1.3fold increase in specific activity with phytate at pH 5.0 compared to wild-type enzyme)

Shin, S.; Ha, N.C.; Oh, B.C.; Oh, T.K.; Oh, B.H. Enzyme mechanism and catalytic property of beta propeller phytase (2001), Structure, 9, 851-858.
Organisms: Bacillus subtilis
Protein: The enzyme may be a 3-phytase (EC 3.1.3.8), or a 4-phytase (synonym 6-phytase, EC 3.1.3.26). The product of the hydrolysis of myo-inositol hexakisphosphate to 1D-myo-inositol 1,2,4,5,6-pentakisphosphate or alternatively 1D-myo-inositol 1,2,3,5,6-pentakisphosphate has not been identified.
Substrates and products: myo-inositol hexakisphosphate + H2O -> ? + phosphate (the enzyme is able to hydrolyze any of the six phosphate groups of phytate. The reaction is likely to proceed through a direct attack of the metal-bridging water molecule on the phosphorous atom of a substrate and the subsequent stabilization of the pentavalent transition state by the bound calcium ions)
Metals and ions: Ca2+ (the crystal structure of the enzyme in complex with inorganic phosphate reveals that two phosphates and four calcium ions are tightly bound at the active site)
Inhibitors (-): F- (uncompetitive)
Crystal structure: the crystal structure of the enzyme in complex with phosphate reveals that two phosphates and four calcium ions are tightly bound at the active site
Application: agriculture (enzyme is used in animal feed to reduce phosphate pollution); biotechnology (the complete hydrolysis of phytate by the enzyme, which is proposed on the basis of its capability to cleave any phosphate group of phytate, is a highly desired property for the biotechnological application of the enzyme)

Brinch-Pedersen, H.; Hatzack, F.; Sorensen, L.D.; Holm, P.B. Concerted action of endogenous and heterologous phytase on phytic acid degradation in seed of transgenic wheat (Triticum aestivum L.) (2003), Transgenic Res., 12, 649-659.
Organisms: Aspergillus niger
Cloning: concerted action of endogenous phytase, EC 3.1.3.26, and heterologous phytase from Aspergillus niger, EC 3.1.3.8, on phytic acid degradation in seed of transgenic Triticum aestivum L.
Names used: 3-phytase

Ullah, A.H.; Sethumadhavan, K.; Mullaney, E.J. Monitoring of unfolding and refolding in fungal phytase (phyA) by dynamic light scattering (2005), Biochem. Biophys. Res. Commun., 327, 993-998.
Organisms: Aspergillus ficuum
Renaturation: phytase is unfolded by guanidinium chloride and then refolded by removing the denaturant by dialysis. The unfolded phytase when diluted in assay medium refolds as a function of timr at 25°C and 37°C, but not at higher temperature. The enzyme may be a 3-phytase, EC 3.1.3.8, or a 6-phytase, EC 3.1.3.26. The product of the hydrolysis of myo-inositol hexakisphosphate i.e. myo-inositol 1,2,3,4,5-pentakisphosphate or myo-inositol 1,3,4,5,6-pentakisphosphate has not been identified
Organism: The enzyme may be a 3-phytase (EC 3.1.3.8), or a 4-phytase (synonym 6-phytase, EC 3.1.3.26). The product of the hydrolysis of myo-inositol hexakisphosphate to 1D-myo-inositol 1,2,4,5,6-pentakisphosphate or alternatively 1D-myo-inositol 1,2,3,5,6-pentakisphosphate has not been identified.

Wang, X.Y.; Meng, F.G.; Zhou, H.M. The role of disulfide bonds in the conformational stability and catalytic activity of phytase (2004), Biochem. Cell Biol., 82, 329-334.
Organisms: Aspergillus niger
Protein: The enzyme may be a 3-phytase (EC 3.1.3.8), or a 4-phytase (synonym 6-phytase, EC 3.1.3.26). The product of the hydrolysis of myo-inositol hexakisphosphate to 1D-myo-inositol 1,2,4,5,6-pentakisphosphate or alternatively 1D-myo-inositol 1,2,3,5,6-pentakisphosphate has not been identified.
Inhibitors (-): Urea (in presence of 2 mM dithiothreitol, the inactivation and unfolding are greatly enhanced at the same concentration of denaturant. The enzyme may be a 3-phytase, EC 3.1.3.8, or a 6-phytase, EC 3.1.3.26. The product of the hydrolysis of myo-inositol hexakisphosphate i.e. myo-inositol 1,2,3,4,5-pentakisphosphate or myo-inositol 1,3,4,5,6-pentakisphosphate has not been identified)
Stability: denaturation in urea, in presence of 2 mM dithiothreitol, the inactivation and unfolding are greatly enhanced at the same concentration of denaturant, the enzyme may be a 3-phytase, EC 3.1.3.8, or a 6-phytase, EC 3.1.3.26. The product of the hydrolysis of myo-inositol hexakisphosphate i.e. myo-inositol 1,2,3,4,5-pentakisphosphate or myo-inositol 1,3,4,5,6-pentakisphosphate has not been identified

Guimaraes, L.H.S.; Terenzi, H.F.; Jorge, J.A.; Leone, F.A.; Polizeli, M.d.L.T.M. Characterization and properties of acid phosphatases with phytase activity produced by Aspergillus caespitosus (2004), Biotechnol. Appl. Biochem., 40, 201-207.
Organisms: Aspergillus caespitosus
Protein: The enzyme may be a 3-phytase (EC 3.1.3.8), or a 4-phytase (synonym 6-phytase, EC 3.1.3.26). The product of the hydrolysis of myo-inositol hexakisphosphate to 1D-myo-inositol 1,2,4,5,6-pentakisphosphate or alternatively 1D-myo-inositol 1,2,3,5,6-pentakisphosphate has not been identified.

Lee, S.; Kim, T.; Stahl, C.H.; Lei, X.G. Expression of Escherichia coli AppA2 phytase in four yeast systems (2005), Biotechnol. Lett., 27, 327-334.
Organisms: Escherichia coli
Protein: The enzyme may be a 3-phytase (EC 3.1.3.8), or a 4-phytase (synonym 6-phytase, EC 3.1.3.26). The product of the hydrolysis of myo-inositol hexakisphosphate to 1D-myo-inositol 1,2,4,5,6-pentakisphosphate or alternatively 1D-myo-inositol 1,2,3,5,6-pentakisphosphate has not been identified.
Substrates and products: myo-inositol hexakisphosphate + H2O -> ? + phosphate
KM: 0.3 mM for myo-inositol hexakisphosphate (37°C, pH 3.5, enzyme expressed in Schizosaccharomyces pombe. The enzyme may be a 3-phytase, EC 3.1.3.8, or a 6-phytase, EC 3.1.3.26. The product of the hydrolysis of myo-inositol hexakisphosphate i.e. myo-inositol 1,2,3,4,5-pentakisphosphate or myo-inositol 1,3,4,5,6-pentakisphosphate has not been identified); 0.7 mM for myo-inositol hexakisphosphate (37°C, pH 3.5, enzyme expressed in Pichia pastoris (pPICZalphaA). The enzyme may be a 3-phytase, EC 3.1.3.8, or a 6-phytase, EC 3.1.3.26. The product of the hydrolysis of myo-inositol hexakisphosphate i.e. myo-inositol 1,2,3,4,5-pentakisphosphate or myo-inositol 1,3,4,5,6-pentakisphosphate has not been identified); 0.8 mM for myo-inositol hexakisphosphate (37°C, pH 3.5, enzyme expressed in Pichia pastoris (pGAPZalphaA). The enzyme may be a 3-phytase, EC 3.1.3.8, or a 6-phytase, EC 3.1.3.26. The product of the hydrolysis of myo-inositol hexakisphosphate i.e. myo-inositol 1,2,3,4,5-pentakisphosphate or myo-inositol 1,3,4,5,6-pentakisphosphate has not been identified); 1.2 mM for myo-inositol hexakisphosphate (37°C, pH 3.5, enzyme expressed in Saccharomyces cerevisiae. The enzyme may be a 3-phytase, EC 3.1.3.8, or a 6-phytase, EC 3.1.3.26. The product of the hydrolysis of myo-inositol hexakisphosphate i.e. myo-inositol 1,2,3,4,5-pentakisphosphate or myo-inositol 1,3,4,5,6-pentakisphosphate has not been identified); 1.5 mM for myo-inositol hexakisphosphate (37°C, pH 5.5, enzyme expressed in Schizosaccharomyces pombe. The enzyme may be a 3-phytase, EC 3.1.3.8, or a 6-phytase, EC 3.1.3.26. The product of the hydrolysis of myo-inositol hexakisphosphate i.e. myo-inositol 1,2,3,4,5-pentakisphosphate or myo-inositol 1,3,4,5,6-pentakisphosphate has not been identified); 1.8 mM for myo-inositol hexakisphosphate (37°C, pH 5.5, enzyme expressed in Pichia pastoris (pGAPZalphaA) or Pichia pastoris (pPICZalphaA). The enzyme may be a 3-phytase, EC 3.1.3.8, or a 6-phytase, EC 3.1.3.26. The product of the hydrolysis of myo-inositol hexakisphosphate i.e. myo-inositol 1,2,3,4,5-pentakisphosphate or myo-inositol 1,3,4,5,6-pentakisphosphate has not been identified); 2.1 mM for myo-inositol hexakisphosphate (37°C, pH 5.5, enzyme expressed in Saccharomyces cerevisiae. The enzyme may be a 3-phytase, EC 3.1.3.8, or a 6-phytase, EC 3.1.3.26. The product of the hydrolysis of myo-inositol hexakisphosphate i.e. myo-inositol 1,2,3,4,5-pentakisphosphate or myo-inositol 1,3,4,5,6-pentakisphosphate has not been identified)
Localisation: extracellular (the enzyme may be a 3-phytase, EC 3.1.3.8, or a 6-phytase, EC 3.1.3.26. The product of the hydrolysis of myo-inositol hexakisphosphate i.e. myo-inositol 1,2,3,4,5-pentakisphosphate or myo-inositol 1,3,4,5,6-pentakisphosphate has not been identified)
pH optimum: 3.5 (recombinant enzyme. The enzyme may be a 3-phytase, EC 3.1.3.8, or a 6-phytase, EC 3.1.3.26. The product of the hydrolysis of myo-inositol hexakisphosphate i.e. myo-inositol 1,2,3,4,5-pentakisphosphate or myo-inositol 1,3,4,5,6-pentakisphosphate has not been identified)
pH range: 2-5.5 (pH 2.0: about 70% of maximal activity, pH 5.5: 40-50% of maximal activity enzyme, recombinant enzyme from different expression systems. The enzyme may be a 3-phytase, EC 3.1.3.8, or a 6-phytase, EC 3.1.3.26. The product of the hydrolysis of myo-inositol hexakisphosphate i.e. myo-inositol 1,2,3,4,5-pentakisphosphate or myo-inositol 1,3,4,5,6-pentakisphosphate has not been identified)
Temperature optimum: 55 °C (recombinant enzyme. The enzyme may be a 3-phytase, EC 3.1.3.8, or a 6-phytase, EC 3.1.3.26. The product of the hydrolysis of myo-inositol hexakisphosphate i.e. myo-inositol 1,2,3,4,5-pentakisphosphate or myo-inositol 1,3,4,5,6-pentakisphosphate has not been identified)
Temperature range: 37-65 °C (37°C: about 35% of maximal activity, 65°C: 60-80% of maximal activity, recombinant enzyme from different expression systems. The enzyme may be a 3-phytase, EC 3.1.3.8, or a 6-phytase, EC 3.1.3.26. The product of the hydrolysis of myo-inositol hexakisphosphate i.e. myo-inositol 1,2,3,4,5-pentakisphosphate or myo-inositol 1,3,4,5,6-pentakisphosphate has not been identified)
Thermal stability: 55 °C (10 min, stable, recombinant enzyme from different expression systems. The enzyme may be a 3-phytase, EC 3.1.3.8, or a 6-phytase, EC 3.1.3.26. The product of the hydrolysis of myo-inositol hexakisphosphate i.e. myo-inositol 1,2,3,4,5-pentakisphosphate or myo-inositol 1,3,4,5,6-pentakisphosphate has not been identified); 65 °C (10 min, 55-70% loss of activity, recombinant enzyme from different expression systems. The enzyme may be a 3-phytase, EC 3.1.3.8, or a 6-phytase, EC 3.1.3.26. The product of the hydrolysis of myo-inositol hexakisphosphate i.e. myo-inositol 1,2,3,4,5-pentakisphosphate or myo-inositol 1,3,4,5,6-pentakisphosphate has not been identified); 75 °C (10 min, 10-20% loss of activity, recombinant enzyme from different expression systems. The enzyme may be a 3-phytase, EC 3.1.3.8, or a 6-phytase, EC 3.1.3.26. The product of the hydrolysis of myo-inositol hexakisphosphate i.e. myo-inositol 1,2,3,4,5-pentakisphosphate or myo-inositol 1,3,4,5,6-pentakisphosphate has not been identified)
Cloning: expression of the enzyme in three inducible yeast systems: Saccharomyces cerevisiae (pYES2), Schizosaccharomyces pombe (pDS472a), and Pichia pastoris (pPICZalphaA), and one constitutive system: Pichia pastoris (pGAPTalphaA). During 8-day batch fermentation in shaking flasks, the inducible Pichia system produces the highest activity whereas the Schizosaccharomyces pombe system produces the lowest activity. The enzyme may be a 3-phytase, EC 3.1.3.8, or a 6-phytase, EC 3.1.3.26. The product of the hydrolysis of myo-inositol hexakisphosphate i.e. myo-inositol 1,2,3,4,5-pentakisphosphate or myo-inositol 1,3,4,5,6-pentakisphosphate has not been identified
Names used: AppA2 phytase (the enzyme may be a 3-phytase, EC 3.1.3.8, or a 6-phytase, EC 3.1.3.26. The product of the hydrolysis of myo-inositol hexakisphosphate i.e. myo-inositol 1,2,3,4,5-pentakisphosphate or myo-inositol 1,3,4,5,6-pentakisphosphate has not been identified)

Vats, P.; Sahoo, D.K.; Banerjee, U.C. Production of phytase (myo-inositolhexakisphosphate phosphohydrolase) by Aspergillus niger van Teighem in laboratory-scale fermenter (2004), Biotechnol. Prog., 20, 737-743.
Organisms: Aspergillus niger
Protein: van Teighem
Application: biotechnology (production of phytase in laboratory-scale fermenter. Maintaining an acidic environment (pH 1.5-1.8) in the fermentation broth after the initial buildup of cell mass along with proper fragmentation of filamentous fungi results in significant improvement in phytase productivity)

Zinin, N.V.; Serkina, A.V.; Gelfand, M.S.; Shevelev, A.B.; Sineoky, S.P. Gene cloning, expression and characterization of novel phytase from Obesumbacterium proteus (2004), FEMS Microbiol. Lett., 236, 283-290.
Organisms: Obesumbacterium proteus
Protein: Q6U677
Substrates and products: D-fructose 1-phosphate + H2O -> D-fructose + phosphate (poor substrate); D-glucose 1-phosphate + H2O -> D-glucose + phosphate (poor substrate); D-glucose 6-phosphate + H2O -> D-glucose + phosphate (poor substrate); D-ribose 5-phosphate + H2O -> D-ribose + phosphate (poor substrate); myo-inositol hexakisphosphate + H2O -> ? + phosphate
KM: 0.34 mM for myo-inositol hexakisphosphate
Specific activity: 310 µmol/min/mg
Subunits: x * 45000, SDS-PAGE
Molecular weight: 45000 Da (x * 45000, SDS-PAGE)
pH optimum: 3 (substrate: D-ribose 5-phosphate); 3.5 (substrate: D-glucose 1-phosphate, D-glucose 6-phosphate and D-fructose 1-phosphate); 4.9 (and a local pH-optimum at pH 3.4, substrate: myo-inositol hexakisphosphate)
pH range: 2-6 (pH 2.0: about 45% of maximal activiry, pH 6.0: about 50% of maximal activity, substrate: myo-inositol hexakisphosphate)
Temperature optimum: 40-50 °C
Temperature range: 30-65 °C (30°C: about 55% of maximal activity, 65°C: about 40% of maximal activity, substrate: myo-inositol hexakisphosphate)
pH stability: 1.5-8 (37°C, 0.2 M buffer solution, no significant change in activity after 24 h)
Thermal stability: 50 °C (30 min, enzyme is highly resistant but loses its activity very rapidly under further increase of the temperature)
Cloning: expression in Escherichia coli
Names used: PhyA

Haros, M.; Bielecka, M.; Sanz, Y. Phytase activity as a novel metabolic feature in Bifidobacterium (2005), FEMS Microbiol. Lett., 247, 231-239.
Organisms: Bifidobacterium adolescentis, Bifidobacterium adolescentis ATCC 15703, Bifidobacterium angulatum, Bifidobacterium longum, Bifidobacterium pseudocatenulatum, Bifidobacterium pseudolongum subsp. globosum
Protein: ATCC15703 [Bifidobacterium adolescentis, Bifidobacterium adolescentis ATCC 15703]; ATCC 27535 [Bifidobacterium angulatum]
Natural substrates and products: phytases from bifidobacteria could be partly active in human gut and could contribute to phytic acid degradation during food processing [Bifidobacterium pseudocatenulatum]; phytases from bifidobacteria partly could be active in human gut and could contribute to phytic acid degradation during food processing [Bifidobacterium adolescentis, Bifidobacterium pseudolongum subsp. globosum, Bifidobacterium longum, Bifidobacterium angulatum, Bifidobacterium adolescentis ATCC 15703]
pH optimum: 5-5.5 [Bifidobacterium longum, Bifidobacterium angulatum]; 6-6.5 [Bifidobacterium adolescentis]; 6.5-7 [Bifidobacterium pseudocatenulatum]; 7-7.5 [Bifidobacterium pseudolongum subsp. globosum]
pH range: 4.5-8.5 (pH 4.5: about 30% of maximal activity, pH 6.0: about 80% of maximal activity, pH 8.5: about 75% of maximal activity) [Bifidobacterium angulatum]; 4.5-7 (pH 4.5: about 30% of maximal activity, pH 8.5: about 40% of maximal activity) [Bifidobacterium longum]; 4.5-7 (pH 4.5: about 40% of maximal activity, pH 7.0: about 30% of maximal activity) [Bifidobacterium adolescentis]; 4.5-8 (pH 4.5: about 55% of maximal activity, pH 8.5: about 25% of maximal activity) [Bifidobacterium pseudolongum subsp. globosum]; 5-7.5 (pH 5.0: about 70% of maximal activity, pH 7.5: about 50% of maximal activity) [Bifidobacterium pseudocatenulatum]
Temperature optimum: 50 °C [Bifidobacterium adolescentis]; 60 °C [Bifidobacterium pseudolongum subsp. globosum, Bifidobacterium longum, Bifidobacterium angulatum, Bifidobacterium pseudocatenulatum]

Collopy, P.D.; Royse, D.J. Characterization of phytase activity from cultivated edible mushrooms and their production substrates (2004), J. Agric. Food Chem., 52, 7518-7524.
Organisms: Agaricus bisporus, Grifola frondosa, Lentinula edodes, Pleurotus cornucopiae
Substrates and products: myo-inositol hexakisphosphate + H2O -> ? + phosphate [Agaricus bisporus]
Specific activity: 14.61 µmol/min/mg [Agaricus bisporus]
Molecular weight: 531000 Da (gel filtration) [Agaricus bisporus]
pH optimum: 5.5 (at 37°C) [Agaricus bisporus]
pH range: 5-7 (pH 5.0: about 90% of maximal activity, pH 7.0: about 50% of maximal activity, at 37°C) [Agaricus bisporus]
Thermal stability: 60 °C (10 min, inactivated at or above) [Agaricus bisporus]
Storage: 4°C, stable for at least 2 weeks [Agaricus bisporus]
Purification: partial [Agaricus bisporus]

Haraldsson, A.K.; Veide, J.; Andlid, T.; Alminger, M.L.; Sandberg, A.S. Degradation of phytate by high-phytase Saccharomyces cerevisiae strains during simulated gastrointestinal digestion (2005), J. Agric. Food Chem., 53, 5438-5444.
Organisms: Saccharomyces cerevisiae, Saccharomyces cerevisiae BY85
Protein: The enzyme may be a 3-phytase (EC 3.1.3.8), or a 4-phytase (synonym 6-phytase, EC 3.1.3.26). The product of the hydrolysis of myo-inositol hexakisphosphate to 1D-myo-inositol 1,2,4,5,6-pentakisphosphate or alternatively 1D-myo-inositol 1,2,3,5,6-pentakisphosphate has not been identified. [Saccharomyces cerevisiae, Saccharomyces cerevisiae BY85]
Natural substrates and products: degradation of phytate by high-phytase Saccharomyces cerevisiae strains during simulated gastrointestinal digestion. The enzyme may be a 3-phytase, EC 3.1.3.8, or a 6-phytase, EC 3.1.3.26. The product of the hydrolysis of myo-inositol hexakisphosphate i.e. myo-inositol 1,2,3,4,5-pentakisphosphate or myo-inositol 1,3,4,5,6-pentakisphosphate has not been identified [Saccharomyces cerevisiae, Saccharomyces cerevisiae BY85]
Substrates and products: myo-inositol hexakisphosphate + H2O -> ? + phosphate (the enzyme may be a 3-phytase, EC 3.1.3.8, or a 6-phytase, EC 3.1.3.26. The product of the hydrolysis of myo-inositol hexakisphosphate (i.e. myo-inositol 1,2,3,4,5-pentakisphosphate) or myo-inositol 1,3,4,5,6-pentakisphosphate has not been identified) [Saccharomyces cerevisiae, Saccharomyces cerevisiae BY85]
Localisation: extracellular [Saccharomyces cerevisiae]
Application: biotechnology (potential of using yeast as a phytase carrier in the gastrointestinal tract. The enzyme may be a 3-phytase, EC 3.1.3.8, or a 6-phytase, EC 3.1.3.26. The product of the hydrolysis of myo-inositol hexakisphosphate (i.e. myo-inositol 1,2,3,4,5-pentakisphosphate) or myo-inositol 1,3,4,5,6-pentakisphosphate has not been identified) [Saccharomyces cerevisiae]

Kies, A.K.; De Jonge, L.H.; Kemme, P.A.; Jongbloed, A.W. Interaction between protein, phytate, and microbial phytase. In vitro studies (2006), J. Agric. Food Chem., 54, 1753-1758.
Organisms: Aspergillus niger
Application: agriculture (feedstuffs studied contains only small amounts of soluble protein-phytate complexes. Insoluble protein-phytate complexes are formed at low pH, as found in the stomach of monogastric animals. Dietary phytase supplementation prevents the formation of protein-phytate complexes or aids in dissolving them faster. Therefore, phytase may improve protein digestibility)
Names used: Natuphos

Pang, Y.; Applegate, T.J. Effects of copper source and concentration on in vitro phytate phosphorus hydrolysis by phytase (2006), J. Agric. Food Chem., 54, 1792-1796.
Organisms: Aspergillus niger
Inhibitors (-): Cu2+ (effect on the ability of phytase to hydrolyze phytate phosphorus is dependent on pH. At pH 2.5 (gastric pH), no inhibition is noted among the treatments (copper citrate, copper chloride, copper lysinate, cupper sulfate, tribasic copper chloride) except that the addition of 250 and 500 mg Cu/kg diet from copper chloride and 500 mg Cu/kg from copper sulfate slightly inhibits phytate phosphorus hydrolysis. When pH is increased to 5.5-6.5 (small intestinal digesta) phytate phosphorus hydrolysis is greatly inhibited)
Names used: Natuphos

Vats, P.; Banerjee, U.C. Biochemical characterisation of extracellular phytase (myo-inositol hexakisphosphate phosphohydrolase) from a hyper-producing strain of Aspergillus niger van Teighem (2005), J. Ind. Microbiol. Biotechnol., 32, 141-147.
Organisms: Aspergillus niger
Protein: van Teighem. The enzyme may be a 3-phytase (EC 3.1.3.8), or a 4-phytase (synonym 6-phytase, EC 3.1.3.26). The product of the hydrolysis of myo-inositol hexakisphosphate to 1D-myo-inositol 1,2,4,5,6-pentakisphosphate or alternatively 1D-myo-inositol 1,2,3,5,6-pentakisphosphate has not been identified.
Substrates and products: myo-inositol hexakisphosphate + H2O -> ? + phosphate (the enzyme may be a 3-phytase, EC 3.1.3.8, or a 6-phytase, EC 3.1.3.26. The product of the hydrolysis of myo-inositol hexakisphosphate i.e. myo-inositol 1,2,3,4,5-pentakisphosphate or myo-inositol 1,3,4,5,6-pentakisphosphate has not been identified)
Metals and ions: Ba2+ (53% activation at 1 mM, 46% activation at 20 mM. The enzyme may be a 3-phytase, EC 3.1.3.8, or a 6-phytase, EC 3.1.3.26. The product of the hydrolysis of myo-inositol hexakisphosphate i.e. myo-inositol 1,2,3,4,5-pentakisphosphate or myo-inositol 1,3,4,5,6-pentakisphosphate has not been identified); Ca2+ (45% activation at 1 mM. The enzyme may be a 3-phytase, EC 3.1.3.8, or a 6-phytase, EC 3.1.3.26. The product of the hydrolysis of myo-inositol hexakisphosphate i.e. myo-inositol 1,2,3,4,5-pentakisphosphate or myo-inositol 1,3,4,5,6-pentakisphosphate has not been identified); Co2+ (35% activation at 1 mM. The enzyme may be a 3-phytase, EC 3.1.3.8, or a 6-phytase, EC 3.1.3.26. The product of the hydrolysis of myo-inositol hexakisphosphate i.e. myo-inositol 1,2,3,4,5-pentakisphosphate or myo-inositol 1,3,4,5,6-pentakisphosphate has not been identified); Fe2+ (13% activation at 1 mM. The enzyme may be a 3-phytase, EC 3.1.3.8, or a 6-phytase, EC 3.1.3.26. The product of the hydrolysis of myo-inositol hexakisphosphate i.e. myo-inositol 1,2,3,4,5-pentakisphosphate or myo-inositol 1,3,4,5,6-pentakisphosphate has not been identified); Hg2+ (13% activation at 1 mM. The enzyme may be a 3-phytase, EC 3.1.3.8, or a 6-phytase, EC 3.1.3.26. The product of the hydrolysis of myo-inositol hexakisphosphate i.e. myo-inositol 1,2,3,4,5-pentakisphosphate or myo-inositol 1,3,4,5,6-pentakisphosphate has not been identified); K+ (40% activation at 1 mM. The enzyme may be a 3-phytase, EC 3.1.3.8, or a 6-phytase, EC 3.1.3.26. The product of the hydrolysis of myo-inositol hexakisphosphate i.e. myo-inositol 1,2,3,4,5-pentakisphosphate or myo-inositol 1,3,4,5,6-pentakisphosphate has not been identified); Zn2+ (13% activation at 1 mM. The enzyme may be a 3-phytase, EC 3.1.3.8, or a 6-phytase, EC 3.1.3.26. The product of the hydrolysis of myo-inositol hexakisphosphate i.e. myo-inositol 1,2,3,4,5-pentakisphosphate or myo-inositol 1,3,4,5,6-pentakisphosphate has not been identified)
Activators (+): 2-mercaptoethanol (0.1 mM, 59% activation. The enzyme may be a 3-phytase, EC 3.1.3.8, or a 6-phytase, EC 3.1.3.26. The product of the hydrolysis of myo-inositol hexakisphosphate i.e. myo-inositol 1,2,3,4,5-pentakisphosphate or myo-inositol 1,3,4,5,6-pentakisphosphate has not been identified); cetyl trimethyl ammonium bromide (1%, 80% activation. The enzyme may be a 3-phytase, EC 3.1.3.8, or a 6-phytase, EC 3.1.3.26. The product of the hydrolysis of myo-inositol hexakisphosphate i.e. myo-inositol 1,2,3,4,5-pentakisphosphate or myo-inositol 1,3,4,5,6-pentakisphosphate has not been identified); citrate (0.1 mM, 45% activation. The enzyme may be a 3-phytase, EC 3.1.3.8, or a 6-phytase, EC 3.1.3.26. The product of the hydrolysis of myo-inositol hexakisphosphate i.e. myo-inositol 1,2,3,4,5-pentakisphosphate or myo-inositol 1,3,4,5,6-pentakisphosphate has not been identified); EDTA (0.1 mM, 54% activation. The enzyme may be a 3-phytase, EC 3.1.3.8, or a 6-phytase, EC 3.1.3.26. The product of the hydrolysis of myo-inositol hexakisphosphate i.e. myo-inositol 1,2,3,4,5-pentakisphosphate or myo-inositol 1,3,4,5,6-pentakisphosphate has not been identified); iodoacetic acid (0.1 mM, 28% acti1vation. The enzyme may be a 3-phytase, EC 3.1.3.8, or a 6-phytase, EC 3.1.3.26. The product of the hydrolysis of myo-inositol hexakisphosphate i.e. myo-inositol 1,2,3,4,5-pentakisphosphate or myo-inositol 1,3,4,5,6-pentakisphosphate has not been identified); L-Tartaric acid (0.1 mM, 34% activation. The enzyme may be a 3-phytase, EC 3.1.3.8, or a 6-phytase, EC 3.1.3.26. The product of the hydrolysis of myo-inositol hexakisphosphate i.e. myo-inositol 1,2,3,4,5-pentakisphosphate or myo-inositol 1,3,4,5,6-pentakisphosphate has not been identified); oxalate (0.1 mM, 52% activation. The enzyme may be a 3-phytase, EC 3.1.3.8, or a 6-phytase, EC 3.1.3.26. The product of the hydrolysis of myo-inositol hexakisphosphate i.e. myo-inositol 1,2,3,4,5-pentakisphosphate or myo-inositol 1,3,4,5,6-pentakisphosphate has not been identified); p-hydroxymercuribenzoate (0.1 mM, 22% activation. The enzyme may be a 3-phytase, EC 3.1.3.8, or a 6-phytase, EC 3.1.3.26. The product of the hydrolysis of myo-inositol hexakisphosphate i.e. myo-inositol 1,2,3,4,5-pentakisphosphate or myo-inositol 1,3,4,5,6-pentakisphosphate has not been identified); Phosphomycin (0.1 mM, 37% activation. The enzyme may be a 3-phytase, EC 3.1.3.8, or a 6-phytase, EC 3.1.3.26. The product of the hydrolysis of myo-inositol hexakisphosphate i.e. myo-inositol 1,2,3,4,5-pentakisphosphate or myo-inositol 1,3,4,5,6-pentakisphosphate has not been identified); PMSF (0.1 mM, 63% activation. The enzyme may be a 3-phytase, EC 3.1.3.8, or a 6-phytase, EC 3.1.3.26. The product of the hydrolysis of myo-inositol hexakisphosphate i.e. myo-inositol 1,2,3,4,5-pentakisphosphate or myo-inositol 1,3,4,5,6-pentakisphosphate has not been identified); Sodium azide (0.1 mM, 37% activation. The enzyme may be a 3-phytase, EC 3.1.3.8, or a 6-phytase, EC 3.1.3.26. The product of the hydrolysis of myo-inositol hexakisphosphate i.e. myo-inositol 1,2,3,4,5-pentakisphosphate or myo-inositol 1,3,4,5,6-pentakisphosphate has not been identified); Triton X-100 (5%, 75% activation. The enzyme may be a 3-phytase, EC 3.1.3.8, or a 6-phytase, EC 3.1.3.26. The product of the hydrolysis of myo-inositol hexakisphosphate i.e. myo-inositol 1,2,3,4,5-pentakisphosphate or myo-inositol 1,3,4,5,6-pentakisphosphate has not been identified); Tween-20 (1%, 80% activation. The enzyme may be a 3-phytase, EC 3.1.3.8, or a 6-phytase, EC 3.1.3.26. The product of the hydrolysis of myo-inositol hexakisphosphate i.e. myo-inositol 1,2,3,4,5-pentakisphosphate or myo-inositol 1,3,4,5,6-pentakisphosphate has not been identified); Tween-80 (1%, 77% activation. The enzyme may be a 3-phytase, EC 3.1.3.8, or a 6-phytase, EC 3.1.3.26. The product of the hydrolysis of myo-inositol hexakisphosphate i.e. myo-inositol 1,2,3,4,5-pentakisphosphate or myo-inositol 1,3,4,5,6-pentakisphosphate has not been identified)
Inhibitors (-): Al3+ (98% inhibition at 1 mM. The enzyme may be a 3-phytase, EC 3.1.3.8, or a 6-phytase, EC 3.1.3.26. The product of the hydrolysis of myo-inositol hexakisphosphate i.e. myo-inositol 1,2,3,4,5-pentakisphosphate or myo-inositol 1,3,4,5,6-pentakisphosphate has not been identified); Co2+ (60% inhibition at 20 mM. The enzyme may be a 3-phytase, EC 3.1.3.8, or a 6-phytase, EC 3.1.3.26. The product of the hydrolysis of myo-inositol hexakisphosphate i.e. myo-inositol 1,2,3,4,5-pentakisphosphate or myo-inositol 1,3,4,5,6-pentakisphosphate has not been identified); Cu2+ (70% inhibition at 5 mM, 95% inhibition at 15 mM. The enzyme may be a 3-phytase, EC 3.1.3.8, or a 6-phytase, EC 3.1.3.26. The product of the hydrolysis of myo-inositol hexakisphosphate i.e. myo-inositol 1,2,3,4,5-pentakisphosphate or myo-inositol 1,3,4,5,6-pentakisphosphate has not been identified); Fe2+ (59% inhibition at 5-15 mM. The enzyme may be a 3-phytase, EC 3.1.3.8, or a 6-phytase, EC 3.1.3.26. The product of the hydrolysis of myo-inositol hexakisphosphate i.e. myo-inositol 1,2,3,4,5-pentakisphosphate or myo-inositol 1,3,4,5,6-pentakisphosphate has not been identified); guanidinium-HCl (6 M, 92% inhibition. The enzyme may be a 3-phytase, EC 3.1.3.8, or a 6-phytase, EC 3.1.3.26. The product of the hydrolysis of myo-inositol hexakisphosphate i.e. myo-inositol 1,2,3,4,5-pentakisphosphate or myo-inositol 1,3,4,5,6-pentakisphosphate has not been identified); Hg2+ (48% inhibition at 10 mM, 87% inhibition at 20 mM. The enzyme may be a 3-phytase, EC 3.1.3.8, or a 6-phytase, EC 3.1.3.26. The product of the hydrolysis of myo-inositol hexakisphosphate i.e. myo-inositol 1,2,3,4,5-pentakisphosphate or myo-inositol 1,3,4,5,6-pentakisphosphate has not been identified); K+ (16% inhibition at 20 mM. The enzyme may be a 3-phytase, EC 3.1.3.8, or a 6-phytase, EC 3.1.3.26. The product of the hydrolysis of myo-inositol hexakisphosphate i.e. myo-inositol 1,2,3,4,5-pentakisphosphate or myo-inositol 1,3,4,5,6-pentakisphosphate has not been identified); KI (6 M, 95% inhibition. The enzyme may be a 3-phytase, EC 3.1.3.8, or a 6-phytase, EC 3.1.3.26. The product of the hydrolysis of myo-inositol hexakisphosphate i.e. myo-inositol 1,2,3,4,5-pentakisphosphate or myo-inositol 1,3,4,5,6-pentakisphosphate has not been identified); Mg2+ (61% inhibition at 5 mM, 92% inhibition at 15 mM. The enzyme may be a 3-phytase, EC 3.1.3.8, or a 6-phytase, EC 3.1.3.26. The product of the hydrolysis of myo-inositol hexakisphosphate i.e. myo-inositol 1,2,3,4,5-pentakisphosphate or myo-inositol 1,3,4,5,6-pentakisphosphate has not been identified); Mn2+ (73% inhibition at 4 mM, 97% inhibition at 15 mM. The enzyme may be a 3-phytase, EC 3.1.3.8, or a 6-phytase, EC 3.1.3.26. The product of the hydrolysis of myo-inositol hexakisphosphate i.e. myo-inositol 1,2,3,4,5-pentakisphosphate or myo-inositol 1,3,4,5,6-pentakisphosphate has not been identified); Ni2+ (44% inhibition at 20 mM); PMSF (80% inhibition at 2.0 mM. The enzyme may be a 3-phytase, EC 3.1.3.8, or a 6-phytase, EC 3.1.3.26. The product of the hydrolysis of myo-inositol hexakisphosphate i.e. myo-inositol 1,2,3,4,5-pentakisphosphate or myo-inositol 1,3,4,5,6-pentakisphosphate has not been identified); SDS (0.1%, 92% inhibition. The enzyme may be a 3-phytase, EC 3.1.3.8, or a 6-phytase, EC 3.1.3.26. The product of the hydrolysis of myo-inositol hexakisphosphate i.e. myo-inositol 1,2,3,4,5-pentakisphosphate or myo-inositol 1,3,4,5,6-pentakisphosphate has not been identified); Urea (8 M, 65% inhibition. The enzyme may be a 3-phytase, EC 3.1.3.8, or a 6-phytase, EC 3.1.3.26. The product of the hydrolysis of myo-inositol hexakisphosphate i.e. myo-inositol 1,2,3,4,5-pentakisphosphate or myo-inositol 1,3,4,5,6-pentakisphosphate has not been identified); Zn2+ (67% inhibition at 5 mM, 96% inhibition at 20 mM)